Pathway figure: Interplay of the Gastric Pathogen Helicobacter pylori with Toll-Like Receptors
Paper: Interplay of the Gastric Pathogen Helicobacter pylori with Toll-Like Receptors. Suneesh Kumar Pachathundikandi, et al. Biomed Res Int. 2015;2015:192420. PMC4402485, Figure 1
Possible Homo sapiens genes, matched automatically to the figure's text: TLR2, TLR1, TLR5, TLR4, MYD88, IRF3, TLR3, TLR9, TLR8, TLR7, APCS

Caption: H. pylori mediate crosstalk with Toll-like receptors (TLRs) to manipulate signaling in innate immunity. TLRs constitute a group of cell surface and subcellular transmembrane receptors in antigen-presenting cells (APCs) and epithelial cells. H. pylori can interact with at least five TLR members (TLR2, TLR4, TLR5, TLR8, and TLR9) in various ways as indicated. TLRs are composed of a leucine-rich repeat-containing ectodomain, a transmembrane region and an intracellular tail with the TIR domain. H. pylori encodes various factors that have evolved either to target or to evade detection by the TLRs. H. pylori LPS, phosphorylated lipid A of LPS, HSP-60, NapA, DNA, and RNA are reported in various studies to be recognized by specific TLRs as shown. However, nonphosphorylated lipid A and flagellin evade the recognition by TLR4 and TLR5, respectively. The TIR domain in TLRs has a crucial role in adapter protein recruitment and the activation of downstream signaling cascades. TLR activity is initiated by PAMP-induced receptor dimerization and TIR engagement with the adapter proteins MyD88 or TRIF as indicated. Binding between a given TLR and MyD88 results in the recruitment of members from the IRAK kinase family. IRAK members are sequentially phosphorylated and dissociated from MyD88. This results in the activation of TRAF6, which in turn stimulates signaling through MAP kinases and IKK complex leading to the activation of transcription factors NF-κB and AP-1 and the production of pro- and anti-inflammatory mediators. The adapter protein TRIF participates in the MyD88-independent TLR4 pathway as well as in the TLR3 signaling cascade. TRAF3 is recruited for the TRIF-mediated pathway mediating the production of type-I interferons and in some cases anti-inflammatory cytokine IL-10 [, ]. Endosomal TLR-mediated signaling leads to the induction of type-I interferons by the engagement of the transcription factor IRF as indicated. Question marks indicate activities/pathways which are not fully clear and require further investigation. For more details, see text.
